Valine, leucine and isoleucine biosynthesis (pathway)

ModelSEED model template for human. Each reaction is followed by the functional roles that bring it into a model.

NADH + CO2 + 2-Oxobutyrate <=> NAD + D-erythro-3-Methylmalate (rxn00735; conditional)
  requires: 3-isopropylmalate dehydrogenase (EC 1.1.1.85)
H2O + Citraconate <=> D-erythro-3-Methylmalate (rxn02751; conditional)
H2O + Acetyl-CoA + 3-Methyl-2-oxobutanoate => CoA + H+ + 2-Isopropylmalate (rxn00902; conditional)
  requires: 2-isopropylmalate synthase (EC 2.3.3.13)
H2O + Pyruvate + Acetyl-CoA <=> CoA + H+ + D-Citramalate (rxn05109; conditional)
D-Citramalate <=> H2O + Citraconate (rxn02749; conditional)
Pyruvate + L-Valine <=> L-Alanine + 3-Methyl-2-oxobutanoate (rxn00904; conditional)
  requires: Valine--pyruvate aminotransferase (EC 2.6.1.66)
H2O + NAD + L-Isoleucine <=> NADH + NH3 + H+ + 3MOP (rxn01573; conditional)
  requires: Leucine dehydrogenase (EC 1.4.1.9)
2-Isopropylmalate <=> H2O + 2-Isopropylmaleate (rxn02789; conditional)
  requires: 3-isopropylmalate dehydratase small subunit (EC 4.2.1.33) OR 3-isopropylmalate dehydratase large subunit (EC 4.2.1.33) OR (3-isopropylmalate dehydratase small subunit (EC 4.2.1.33) AND 3-isopropylmalate dehydratase large subunit (EC 4.2.1.33)) OR 3-isopropylmalate dehydratase (EC 4.2.1.33)
3-Isopropylmalate <=> H2O + 2-Isopropylmaleate (rxn02811; conditional)
  requires: 3-isopropylmalate dehydratase small subunit (EC 4.2.1.33) OR 3-isopropylmalate dehydratase large subunit (EC 4.2.1.33) OR (3-isopropylmalate dehydratase small subunit (EC 4.2.1.33) AND 3-isopropylmalate dehydratase large subunit (EC 4.2.1.33)) OR 3-isopropylmalate dehydratase (EC 4.2.1.33)
NAD + 3-Isopropylmalate <=> NADH + H+ + 2-isopropyl-3-oxosuccinate (rxn03062; conditional)
  requires: 3-isopropylmalate dehydrogenase (EC 1.1.1.85)
H+ + 2-isopropyl-3-oxosuccinate => CO2 + 4MOP (rxn01208; conditional)
NADP + 2,3-Dihydroxy-isovalerate <=> NADPH + H+ + 2-Oxo-3-hydroxyisovalerate (rxn03068; conditional)
  requires: Ketol-acid reductoisomerase (EC 1.1.1.86) OR ketol-acid reductoisomerase (EC 1.1.1.86)
NADPH + H+ + 2-Oxo-3-hydroxyisovalerate <=> NADP + (R)-2,3-Dihydroxy-3-methylbutanoate (rxn35530; gapfilling)
(R)-2,3-Dihydroxy-3-methylbutanoate => H2O + 3-Methyl-2-oxobutanoate (rxn15467; gapfilling)
NADP + 2,3-Dihydroxy-3-methylvalerate <=> NADPH + H+ + (R)-3-Hydroxy-3-methyl-2-oxopentanoate (rxn03435; conditional)
  requires: Ketol-acid reductoisomerase (EC 1.1.1.86) OR ketol-acid reductoisomerase (EC 1.1.1.86)
2-Aceto-2-hydroxybutanoate <=> (R)-3-Hydroxy-3-methyl-2-oxopentanoate (rxn03436; conditional)
  requires: Ketol-acid reductoisomerase (EC 1.1.1.86) OR ketol-acid reductoisomerase (EC 1.1.1.86)
2,3-Dihydroxy-3-methylvalerate => H2O + 3MOP (rxn03437; conditional)
  requires: Dihydroxy-acid dehydratase (EC 4.2.1.9)
Pyruvate + H+ + 2-Oxobutyrate <=> CO2 + 2-Aceto-2-hydroxybutanoate (rxn08043; conditional)
  requires: acetolactate synthase (EC 2.2.1.6)
2 Pyruvate + H+ => CO2 + (S)-2-Acetolactate (rxn15021; gapfilling)
(S)-2-Acetolactate <=> 2-Oxo-3-hydroxyisovalerate (rxn15511; gapfilling)